Biosynthesis of the Alpha-d-Mannosidase Inhibitor (−)-Swainsonine
Biosynthesis of the α-d-Mannosidase Inhibitor (−)-Swainsonine. Shaonan Liu, et al. Nat Chem Biol. 2026 Feb;22(2). PMC12466120, F6

Revised swainsonine biosynthetic pathway based on all findings from this study
